Organism: Streptococcus pyogenes serotype M49 (strain NZ131)

Sub-pathway: L-seryl-tRNA(Sec) from L-serine and tRNA(Sec)
Step 1 of 1: Serine--tRNA ligase, gene serS (Spy49_1358), UniProt B5XHX4, EC 6.1.1.11
  tRNA(Ser) + L-serine + ATP = L-seryl-tRNA(Ser) + AMP + diphosphate + H(+) [RHEA:12292]
  tRNA(Sec) + L-serine + ATP = L-seryl-tRNA(Sec) + AMP + diphosphate + H(+) [RHEA:42580]
  Location: Cytoplasm
  Function: Catalyzes the attachment of serine to tRNA(Ser). Is also able to aminoacylate tRNA(Sec) with serine, to form the misacylated tRNA L-seryl-tRNA(Sec), which will be further converted into selenocysteinyl-tRNA(Sec).
  Evidence for the pathway: by sequence model

Pathway: selenocysteinyl-tRNA(Sec) biosynthesis (aminoacyl-trna biosynthesis) in Streptococcus pyogenes serotype M49 (strain NZ131).
